scytalidin biosynthetic gene cluster (FunBGCs FBGC00540)

Organism: Scytalidium album UAMH 3620
Core enzymes: HR-PKS

Genes, in cluster order
- scyL2 (QTE75998.1; 291 aa, -): 2OG-Fe(II)-dependent dioxygenase ScyL2
- scyL1 (QTE75999.1; 214 aa, +): phosphatidylethanolamine-binding protein-like protein ScyL1
- scyPKS (QTE76000.1; 2611 aa, -): polyketide synthase ScyPKS
- scyR1 (QTE76001.1; 221 aa, -): alpha/beta hydrolase ScyR1
- scyR2 (QTE76002.1; 228 aa, -): enoyl-CoA hydratase ScyR2
- scyR3 (QTE76003.1; 441 aa, +): citrate synthase-like protein ScyR3
- scyR4 (QTE76004.1; 185 aa, +): isochorismatase-family protein ScyR4
- scyR5 (QTE76005.1; 507 aa, -): major facilitator superfamily transporter ScyR5
- scyR6 (QTE76006.1; 259 aa, -): ketosteroid isomerase-like protein ScyR6
- scyR7 (QTE76007.1; 489 aa, -): 2-methylcitrate dehydratase ScyR7
- scyR8 (QTE76008.1; 522 aa, -): transcription factor ScyR8
- scyR9 (QTE76009.1; 141 aa, +): histone H2A ScyR9
- scyR10 (QTE76010.1; 537 aa, +): major facilitator superfamily transporter ScyR10
- scyR11 (QTE76011.1; 269 aa, +): hypothetical protein ScyR11
- scyR12 (QTE76012.1; 205 aa, -): phosphatidylethanolamine-binding protein-like protein ScyR12

References: PMID 34094403, doi:10.1039/d0sc04309e